BioModels MODEL1112100000: Jönsson2005_WUSCHELexpression_ShootApicalMeristem (part 18 of 29)

Publication: PMID 15961462

This is a Systems Biology Markup Language (SBML) file, generated by MathSBML 2.5.13 (4 May 2006) 13-May-2006 20:05:11.205513. SBML is a form of XML, and most XML files will not display properly in an internet browser. To view the contents of an XML file use the "Page Source" or equivalent button on you browser.

2330. Diffusion of Y from Cell 102 to Cell 109: Diffusible Wuschel Inhibitor in Cell 102 [Cell 102] => Diffusible Wuschel Inhibitor in Cell 109 [Cell 109]
   rate = Dy * (Y_102 + (-1) * Y_109)
2331. Diffusion of Y from Cell 102 to Cell 110: Diffusible Wuschel Inhibitor in Cell 102 [Cell 102] => Diffusible Wuschel Inhibitor in Cell 110 [Cell 110]
   rate = Dy * (Y_102 + (-1) * Y_110)
2332. Diffusion of Y from Cell 102 to Cell 129: Diffusible Wuschel Inhibitor in Cell 102 [Cell 102] => Diffusible Wuschel Inhibitor in Cell 129 [Cell 129]
   rate = Dy * (Y_102 + (-1) * Y_129)
2333. Diffusion of Y from Cell 103 to Cell 107: Diffusible Wuschel Inhibitor in Cell 103 [Cell 103] => Diffusible Wuschel Inhibitor in Cell 107 [Cell 107]
   rate = Dy * (Y_103 + (-1) * Y_107)
2334. Diffusion of Y from Cell 103 to Cell 111: Diffusible Wuschel Inhibitor in Cell 103 [Cell 103] => Diffusible Wuschel Inhibitor in Cell 111 [Cell 111]
   rate = Dy * (Y_103 + (-1) * Y_111)
2335. Diffusion of Y from Cell 103 to Cell 136: Diffusible Wuschel Inhibitor in Cell 103 [Cell 103] => Diffusible Wuschel Inhibitor in Cell 136 [Cell 136]
   rate = Dy * (Y_103 + (-1) * Y_136)
2336. Diffusion of Y from Cell 103 to Cell 137: Diffusible Wuschel Inhibitor in Cell 103 [Cell 103] => Diffusible Wuschel Inhibitor in Cell 137 [Cell 137]
   rate = Dy * (Y_103 + (-1) * Y_137)
2337. Diffusion of Y from Cell 104 to Cell 115: Diffusible Wuschel Inhibitor in Cell 104 [Cell 104] => Diffusible Wuschel Inhibitor in Cell 115 [Cell 115]
   rate = Dy * (Y_104 + (-1) * Y_115)
2338. Diffusion of Y from Cell 104 to Cell 124: Diffusible Wuschel Inhibitor in Cell 104 [Cell 104] => Diffusible Wuschel Inhibitor in Cell 124 [Cell 124]
   rate = Dy * (Y_104 + (-1) * Y_124)
2339. Diffusion of Y from Cell 104 to Cell 128: Diffusible Wuschel Inhibitor in Cell 104 [Cell 104] => Diffusible Wuschel Inhibitor in Cell 128 [Cell 128]
   rate = Dy * (Y_104 + (-1) * Y_128)
2340. Diffusion of Y from Cell 104 to Cell 130: Diffusible Wuschel Inhibitor in Cell 104 [Cell 104] => Diffusible Wuschel Inhibitor in Cell 130 [Cell 130]
   rate = Dy * (Y_104 + (-1) * Y_130)
2341. Diffusion of Y from Cell 105 to Cell 115: Diffusible Wuschel Inhibitor in Cell 105 [Cell 105] => Diffusible Wuschel Inhibitor in Cell 115 [Cell 115]
   rate = Dy * (Y_105 + (-1) * Y_115)
2342. Diffusion of Y from Cell 105 to Cell 116: Diffusible Wuschel Inhibitor in Cell 105 [Cell 105] => Diffusible Wuschel Inhibitor in Cell 116 [Cell 116]
   rate = Dy * (Y_105 + (-1) * Y_116)
2343. Diffusion of Y from Cell 106 to Cell 118: Diffusible Wuschel Inhibitor in Cell 106 [Cell 106] => Diffusible Wuschel Inhibitor in Cell 118 [Cell 118]
   rate = Dy * (Y_106 + (-1) * Y_118)
2344. Diffusion of Y from Cell 106 to Cell 125: Diffusible Wuschel Inhibitor in Cell 106 [Cell 106] => Diffusible Wuschel Inhibitor in Cell 125 [Cell 125]
   rate = Dy * (Y_106 + (-1) * Y_125)
2345. Diffusion of Y from Cell 107 to Cell 122: Diffusible Wuschel Inhibitor in Cell 107 [Cell 107] => Diffusible Wuschel Inhibitor in Cell 122 [Cell 122]
   rate = Dy * (Y_107 + (-1) * Y_122)
2346. Diffusion of Y from Cell 107 to Cell 137: Diffusible Wuschel Inhibitor in Cell 107 [Cell 107] => Diffusible Wuschel Inhibitor in Cell 137 [Cell 137]
   rate = Dy * (Y_107 + (-1) * Y_137)
2347. Diffusion of Y from Cell 108 to Cell 116: Diffusible Wuschel Inhibitor in Cell 108 [Cell 108] => Diffusible Wuschel Inhibitor in Cell 116 [Cell 116]
   rate = Dy * (Y_108 + (-1) * Y_116)
2348. Diffusion of Y from Cell 108 to Cell 117: Diffusible Wuschel Inhibitor in Cell 108 [Cell 108] => Diffusible Wuschel Inhibitor in Cell 117 [Cell 117]
   rate = Dy * (Y_108 + (-1) * Y_117)
2349. Diffusion of Y from Cell 109 to Cell 129: Diffusible Wuschel Inhibitor in Cell 109 [Cell 109] => Diffusible Wuschel Inhibitor in Cell 129 [Cell 129]
   rate = Dy * (Y_109 + (-1) * Y_129)
2350. Diffusion of Y from Cell 109 to Cell 131: Diffusible Wuschel Inhibitor in Cell 109 [Cell 109] => Diffusible Wuschel Inhibitor in Cell 131 [Cell 131]
   rate = Dy * (Y_109 + (-1) * Y_131)
2351. Diffusion of Y from Cell 110 to Cell 112: Diffusible Wuschel Inhibitor in Cell 110 [Cell 110] => Diffusible Wuschel Inhibitor in Cell 112 [Cell 112]
   rate = Dy * (Y_110 + (-1) * Y_112)
2352. Diffusion of Y from Cell 110 to Cell 129: Diffusible Wuschel Inhibitor in Cell 110 [Cell 110] => Diffusible Wuschel Inhibitor in Cell 129 [Cell 129]
   rate = Dy * (Y_110 + (-1) * Y_129)
2353. Diffusion of Y from Cell 111 to Cell 121: Diffusible Wuschel Inhibitor in Cell 111 [Cell 111] => Diffusible Wuschel Inhibitor in Cell 121 [Cell 121]
   rate = Dy * (Y_111 + (-1) * Y_121)
2354. Diffusion of Y from Cell 111 to Cell 136: Diffusible Wuschel Inhibitor in Cell 111 [Cell 111] => Diffusible Wuschel Inhibitor in Cell 136 [Cell 136]
   rate = Dy * (Y_111 + (-1) * Y_136)
2355. Diffusion of Y from Cell 112 to Cell 120: Diffusible Wuschel Inhibitor in Cell 112 [Cell 112] => Diffusible Wuschel Inhibitor in Cell 120 [Cell 120]
   rate = Dy * (Y_112 + (-1) * Y_120)
2356. Diffusion of Y from Cell 112 to Cell 129: Diffusible Wuschel Inhibitor in Cell 112 [Cell 112] => Diffusible Wuschel Inhibitor in Cell 129 [Cell 129]
   rate = Dy * (Y_112 + (-1) * Y_129)
2357. Diffusion of Y from Cell 112 to Cell 144: Diffusible Wuschel Inhibitor in Cell 112 [Cell 112] => Diffusible Wuschel Inhibitor in Cell 144 [Cell 144]
   rate = Dy * (Y_112 + (-1) * Y_144)
2358. Diffusion of Y from Cell 112 to Cell 149: Diffusible Wuschel Inhibitor in Cell 112 [Cell 112] => Diffusible Wuschel Inhibitor in Cell 149 [Cell 149]
   rate = Dy * (Y_112 + (-1) * Y_149)
2359. Diffusion of Y from Cell 113 to Cell 127: Diffusible Wuschel Inhibitor in Cell 113 [Cell 113] => Diffusible Wuschel Inhibitor in Cell 127 [Cell 127]
   rate = Dy * (Y_113 + (-1) * Y_127)
2360. Diffusion of Y from Cell 113 to Cell 134: Diffusible Wuschel Inhibitor in Cell 113 [Cell 113] => Diffusible Wuschel Inhibitor in Cell 134 [Cell 134]
   rate = Dy * (Y_113 + (-1) * Y_134)
2361. Diffusion of Y from Cell 114 to Cell 124: Diffusible Wuschel Inhibitor in Cell 114 [Cell 114] => Diffusible Wuschel Inhibitor in Cell 124 [Cell 124]
   rate = Dy * (Y_114 + (-1) * Y_124)
2362. Diffusion of Y from Cell 114 to Cell 132: Diffusible Wuschel Inhibitor in Cell 114 [Cell 114] => Diffusible Wuschel Inhibitor in Cell 132 [Cell 132]
   rate = Dy * (Y_114 + (-1) * Y_132)
2363. Diffusion of Y from Cell 114 to Cell 145: Diffusible Wuschel Inhibitor in Cell 114 [Cell 114] => Diffusible Wuschel Inhibitor in Cell 145 [Cell 145]
   rate = Dy * (Y_114 + (-1) * Y_145)
2364. Diffusion of Y from Cell 115 to Cell 116: Diffusible Wuschel Inhibitor in Cell 115 [Cell 115] => Diffusible Wuschel Inhibitor in Cell 116 [Cell 116]
   rate = Dy * (Y_115 + (-1) * Y_116)
2365. Diffusion of Y from Cell 115 to Cell 130: Diffusible Wuschel Inhibitor in Cell 115 [Cell 115] => Diffusible Wuschel Inhibitor in Cell 130 [Cell 130]
   rate = Dy * (Y_115 + (-1) * Y_130)
2366. Diffusion of Y from Cell 115 to Cell 142: Diffusible Wuschel Inhibitor in Cell 115 [Cell 115] => Diffusible Wuschel Inhibitor in Cell 142 [Cell 142]
   rate = Dy * (Y_115 + (-1) * Y_142)
2367. Diffusion of Y from Cell 116 to Cell 117: Diffusible Wuschel Inhibitor in Cell 116 [Cell 116] => Diffusible Wuschel Inhibitor in Cell 117 [Cell 117]
   rate = Dy * (Y_116 + (-1) * Y_117)
2368. Diffusion of Y from Cell 116 to Cell 143: Diffusible Wuschel Inhibitor in Cell 116 [Cell 116] => Diffusible Wuschel Inhibitor in Cell 143 [Cell 143]
   rate = Dy * (Y_116 + (-1) * Y_143)
2369. Diffusion of Y from Cell 117 to Cell 125: Diffusible Wuschel Inhibitor in Cell 117 [Cell 117] => Diffusible Wuschel Inhibitor in Cell 125 [Cell 125]
   rate = Dy * (Y_117 + (-1) * Y_125)
2370. Diffusion of Y from Cell 117 to Cell 143: Diffusible Wuschel Inhibitor in Cell 117 [Cell 117] => Diffusible Wuschel Inhibitor in Cell 143 [Cell 143]
   rate = Dy * (Y_117 + (-1) * Y_143)
2371. Diffusion of Y from Cell 117 to Cell 154: Diffusible Wuschel Inhibitor in Cell 117 [Cell 117] => Diffusible Wuschel Inhibitor in Cell 154 [Cell 154]
   rate = Dy * (Y_117 + (-1) * Y_154)
2372. Diffusion of Y from Cell 118 to Cell 119: Diffusible Wuschel Inhibitor in Cell 118 [Cell 118] => Diffusible Wuschel Inhibitor in Cell 119 [Cell 119]
   rate = Dy * (Y_118 + (-1) * Y_119)
2373. Diffusion of Y from Cell 118 to Cell 125: Diffusible Wuschel Inhibitor in Cell 118 [Cell 118] => Diffusible Wuschel Inhibitor in Cell 125 [Cell 125]
   rate = Dy * (Y_118 + (-1) * Y_125)
2374. Diffusion of Y from Cell 118 to Cell 135: Diffusible Wuschel Inhibitor in Cell 118 [Cell 118] => Diffusible Wuschel Inhibitor in Cell 135 [Cell 135]
   rate = Dy * (Y_118 + (-1) * Y_135)
2375. Diffusion of Y from Cell 119 to Cell 131: Diffusible Wuschel Inhibitor in Cell 119 [Cell 119] => Diffusible Wuschel Inhibitor in Cell 131 [Cell 131]
   rate = Dy * (Y_119 + (-1) * Y_131)
2376. Diffusion of Y from Cell 119 to Cell 135: Diffusible Wuschel Inhibitor in Cell 119 [Cell 119] => Diffusible Wuschel Inhibitor in Cell 135 [Cell 135]
   rate = Dy * (Y_119 + (-1) * Y_135)
2377. Diffusion of Y from Cell 120 to Cell 121: Diffusible Wuschel Inhibitor in Cell 120 [Cell 120] => Diffusible Wuschel Inhibitor in Cell 121 [Cell 121]
   rate = Dy * (Y_120 + (-1) * Y_121)
2378. Diffusion of Y from Cell 120 to Cell 126: Diffusible Wuschel Inhibitor in Cell 120 [Cell 120] => Diffusible Wuschel Inhibitor in Cell 126 [Cell 126]
   rate = Dy * (Y_120 + (-1) * Y_126)
2379. Diffusion of Y from Cell 120 to Cell 149: Diffusible Wuschel Inhibitor in Cell 120 [Cell 120] => Diffusible Wuschel Inhibitor in Cell 149 [Cell 149]
   rate = Dy * (Y_120 + (-1) * Y_149)
2380. Diffusion of Y from Cell 121 to Cell 126: Diffusible Wuschel Inhibitor in Cell 121 [Cell 121] => Diffusible Wuschel Inhibitor in Cell 126 [Cell 126]
   rate = Dy * (Y_121 + (-1) * Y_126)
2381. Diffusion of Y from Cell 121 to Cell 136: Diffusible Wuschel Inhibitor in Cell 121 [Cell 121] => Diffusible Wuschel Inhibitor in Cell 136 [Cell 136]
   rate = Dy * (Y_121 + (-1) * Y_136)
2382. Diffusion of Y from Cell 121 to Cell 138: Diffusible Wuschel Inhibitor in Cell 121 [Cell 121] => Diffusible Wuschel Inhibitor in Cell 138 [Cell 138]
   rate = Dy * (Y_121 + (-1) * Y_138)
2383. Diffusion of Y from Cell 121 to Cell 139: Diffusible Wuschel Inhibitor in Cell 121 [Cell 121] => Diffusible Wuschel Inhibitor in Cell 139 [Cell 139]
   rate = Dy * (Y_121 + (-1) * Y_139)
2384. Diffusion of Y from Cell 122 to Cell 137: Diffusible Wuschel Inhibitor in Cell 122 [Cell 122] => Diffusible Wuschel Inhibitor in Cell 137 [Cell 137]
   rate = Dy * (Y_122 + (-1) * Y_137)
2385. Diffusion of Y from Cell 122 to Cell 150: Diffusible Wuschel Inhibitor in Cell 122 [Cell 122] => Diffusible Wuschel Inhibitor in Cell 150 [Cell 150]
   rate = Dy * (Y_122 + (-1) * Y_150)
2386. Diffusion of Y from Cell 123 to Cell 127: Diffusible Wuschel Inhibitor in Cell 123 [Cell 123] => Diffusible Wuschel Inhibitor in Cell 127 [Cell 127]
   rate = Dy * (Y_123 + (-1) * Y_127)
2387. Diffusion of Y from Cell 123 to Cell 132: Diffusible Wuschel Inhibitor in Cell 123 [Cell 123] => Diffusible Wuschel Inhibitor in Cell 132 [Cell 132]
   rate = Dy * (Y_123 + (-1) * Y_132)
2388. Diffusion of Y from Cell 123 to Cell 141: Diffusible Wuschel Inhibitor in Cell 123 [Cell 123] => Diffusible Wuschel Inhibitor in Cell 141 [Cell 141]
   rate = Dy * (Y_123 + (-1) * Y_141)
2389. Diffusion of Y from Cell 124 to Cell 128: Diffusible Wuschel Inhibitor in Cell 124 [Cell 124] => Diffusible Wuschel Inhibitor in Cell 128 [Cell 128]
   rate = Dy * (Y_124 + (-1) * Y_128)
2390. Diffusion of Y from Cell 124 to Cell 140: Diffusible Wuschel Inhibitor in Cell 124 [Cell 124] => Diffusible Wuschel Inhibitor in Cell 140 [Cell 140]
   rate = Dy * (Y_124 + (-1) * Y_140)
2391. Diffusion of Y from Cell 124 to Cell 145: Diffusible Wuschel Inhibitor in Cell 124 [Cell 124] => Diffusible Wuschel Inhibitor in Cell 145 [Cell 145]
   rate = Dy * (Y_124 + (-1) * Y_145)
2392. Diffusion of Y from Cell 125 to Cell 135: Diffusible Wuschel Inhibitor in Cell 125 [Cell 125] => Diffusible Wuschel Inhibitor in Cell 135 [Cell 135]
   rate = Dy * (Y_125 + (-1) * Y_135)
2393. Diffusion of Y from Cell 125 to Cell 154: Diffusible Wuschel Inhibitor in Cell 125 [Cell 125] => Diffusible Wuschel Inhibitor in Cell 154 [Cell 154]
   rate = Dy * (Y_125 + (-1) * Y_154)
2394. Diffusion of Y from Cell 125 to Cell 155: Diffusible Wuschel Inhibitor in Cell 125 [Cell 125] => Diffusible Wuschel Inhibitor in Cell 155 [Cell 155]
   rate = Dy * (Y_125 + (-1) * Y_155)
2395. Diffusion of Y from Cell 125 to Cell 162: Diffusible Wuschel Inhibitor in Cell 125 [Cell 125] => Diffusible Wuschel Inhibitor in Cell 162 [Cell 162]
   rate = Dy * (Y_125 + (-1) * Y_162)
2396. Diffusion of Y from Cell 126 to Cell 138: Diffusible Wuschel Inhibitor in Cell 126 [Cell 126] => Diffusible Wuschel Inhibitor in Cell 138 [Cell 138]
   rate = Dy * (Y_126 + (-1) * Y_138)
2397. Diffusion of Y from Cell 126 to Cell 149: Diffusible Wuschel Inhibitor in Cell 126 [Cell 126] => Diffusible Wuschel Inhibitor in Cell 149 [Cell 149]
   rate = Dy * (Y_126 + (-1) * Y_149)
2398. Diffusion of Y from Cell 127 to Cell 134: Diffusible Wuschel Inhibitor in Cell 127 [Cell 127] => Diffusible Wuschel Inhibitor in Cell 134 [Cell 134]
   rate = Dy * (Y_127 + (-1) * Y_134)
2399. Diffusion of Y from Cell 127 to Cell 141: Diffusible Wuschel Inhibitor in Cell 127 [Cell 127] => Diffusible Wuschel Inhibitor in Cell 141 [Cell 141]
   rate = Dy * (Y_127 + (-1) * Y_141)
2400. Diffusion of Y from Cell 128 to Cell 130: Diffusible Wuschel Inhibitor in Cell 128 [Cell 128] => Diffusible Wuschel Inhibitor in Cell 130 [Cell 130]
   rate = Dy * (Y_128 + (-1) * Y_130)
2401. Diffusion of Y from Cell 128 to Cell 140: Diffusible Wuschel Inhibitor in Cell 128 [Cell 128] => Diffusible Wuschel Inhibitor in Cell 140 [Cell 140]
   rate = Dy * (Y_128 + (-1) * Y_140)
2402. Diffusion of Y from Cell 129 to Cell 131: Diffusible Wuschel Inhibitor in Cell 129 [Cell 129] => Diffusible Wuschel Inhibitor in Cell 131 [Cell 131]
   rate = Dy * (Y_129 + (-1) * Y_131)
2403. Diffusion of Y from Cell 129 to Cell 133: Diffusible Wuschel Inhibitor in Cell 129 [Cell 129] => Diffusible Wuschel Inhibitor in Cell 133 [Cell 133]
   rate = Dy * (Y_129 + (-1) * Y_133)
2404. Diffusion of Y from Cell 129 to Cell 144: Diffusible Wuschel Inhibitor in Cell 129 [Cell 129] => Diffusible Wuschel Inhibitor in Cell 144 [Cell 144]
   rate = Dy * (Y_129 + (-1) * Y_144)
2405. Diffusion of Y from Cell 130 to Cell 140: Diffusible Wuschel Inhibitor in Cell 130 [Cell 130] => Diffusible Wuschel Inhibitor in Cell 140 [Cell 140]
   rate = Dy * (Y_130 + (-1) * Y_140)
2406. Diffusion of Y from Cell 130 to Cell 142: Diffusible Wuschel Inhibitor in Cell 130 [Cell 130] => Diffusible Wuschel Inhibitor in Cell 142 [Cell 142]
   rate = Dy * (Y_130 + (-1) * Y_142)
2407. Diffusion of Y from Cell 130 to Cell 146: Diffusible Wuschel Inhibitor in Cell 130 [Cell 130] => Diffusible Wuschel Inhibitor in Cell 146 [Cell 146]
   rate = Dy * (Y_130 + (-1) * Y_146)
2408. Diffusion of Y from Cell 130 to Cell 156: Diffusible Wuschel Inhibitor in Cell 130 [Cell 130] => Diffusible Wuschel Inhibitor in Cell 156 [Cell 156]
   rate = Dy * (Y_130 + (-1) * Y_156)
2409. Diffusion of Y from Cell 131 to Cell 133: Diffusible Wuschel Inhibitor in Cell 131 [Cell 131] => Diffusible Wuschel Inhibitor in Cell 133 [Cell 133]
   rate = Dy * (Y_131 + (-1) * Y_133)
2410. Diffusion of Y from Cell 131 to Cell 135: Diffusible Wuschel Inhibitor in Cell 131 [Cell 131] => Diffusible Wuschel Inhibitor in Cell 135 [Cell 135]
   rate = Dy * (Y_131 + (-1) * Y_135)
2411. Diffusion of Y from Cell 131 to Cell 147: Diffusible Wuschel Inhibitor in Cell 131 [Cell 131] => Diffusible Wuschel Inhibitor in Cell 147 [Cell 147]
   rate = Dy * (Y_131 + (-1) * Y_147)
2412. Diffusion of Y from Cell 131 to Cell 148: Diffusible Wuschel Inhibitor in Cell 131 [Cell 131] => Diffusible Wuschel Inhibitor in Cell 148 [Cell 148]
   rate = Dy * (Y_131 + (-1) * Y_148)
2413. Diffusion of Y from Cell 131 to Cell 158: Diffusible Wuschel Inhibitor in Cell 131 [Cell 131] => Diffusible Wuschel Inhibitor in Cell 158 [Cell 158]
   rate = Dy * (Y_131 + (-1) * Y_158)
2414. Diffusion of Y from Cell 132 to Cell 141: Diffusible Wuschel Inhibitor in Cell 132 [Cell 132] => Diffusible Wuschel Inhibitor in Cell 141 [Cell 141]
   rate = Dy * (Y_132 + (-1) * Y_141)
2415. Diffusion of Y from Cell 132 to Cell 145: Diffusible Wuschel Inhibitor in Cell 132 [Cell 132] => Diffusible Wuschel Inhibitor in Cell 145 [Cell 145]
   rate = Dy * (Y_132 + (-1) * Y_145)
2416. Diffusion of Y from Cell 132 to Cell 164: Diffusible Wuschel Inhibitor in Cell 132 [Cell 132] => Diffusible Wuschel Inhibitor in Cell 164 [Cell 164]
   rate = Dy * (Y_132 + (-1) * Y_164)
2417. Diffusion of Y from Cell 133 to Cell 144: Diffusible Wuschel Inhibitor in Cell 133 [Cell 133] => Diffusible Wuschel Inhibitor in Cell 144 [Cell 144]
   rate = Dy * (Y_133 + (-1) * Y_144)
2418. Diffusion of Y from Cell 133 to Cell 148: Diffusible Wuschel Inhibitor in Cell 133 [Cell 133] => Diffusible Wuschel Inhibitor in Cell 148 [Cell 148]
   rate = Dy * (Y_133 + (-1) * Y_148)
2419. Diffusion of Y from Cell 134 to Cell 141: Diffusible Wuschel Inhibitor in Cell 134 [Cell 134] => Diffusible Wuschel Inhibitor in Cell 141 [Cell 141]
   rate = Dy * (Y_134 + (-1) * Y_141)
2420. Diffusion of Y from Cell 134 to Cell 152: Diffusible Wuschel Inhibitor in Cell 134 [Cell 134] => Diffusible Wuschel Inhibitor in Cell 152 [Cell 152]
   rate = Dy * (Y_134 + (-1) * Y_152)
2421. Diffusion of Y from Cell 134 to Cell 153: Diffusible Wuschel Inhibitor in Cell 134 [Cell 134] => Diffusible Wuschel Inhibitor in Cell 153 [Cell 153]
   rate = Dy * (Y_134 + (-1) * Y_153)
2422. Diffusion of Y from Cell 135 to Cell 147: Diffusible Wuschel Inhibitor in Cell 135 [Cell 135] => Diffusible Wuschel Inhibitor in Cell 147 [Cell 147]
   rate = Dy * (Y_135 + (-1) * Y_147)
2423. Diffusion of Y from Cell 135 to Cell 155: Diffusible Wuschel Inhibitor in Cell 135 [Cell 135] => Diffusible Wuschel Inhibitor in Cell 155 [Cell 155]
   rate = Dy * (Y_135 + (-1) * Y_155)
2424. Diffusion of Y from Cell 136 to Cell 137: Diffusible Wuschel Inhibitor in Cell 136 [Cell 136] => Diffusible Wuschel Inhibitor in Cell 137 [Cell 137]
   rate = Dy * (Y_136 + (-1) * Y_137)
2425. Diffusion of Y from Cell 136 to Cell 139: Diffusible Wuschel Inhibitor in Cell 136 [Cell 136] => Diffusible Wuschel Inhibitor in Cell 139 [Cell 139]
   rate = Dy * (Y_136 + (-1) * Y_139)
2426. Diffusion of Y from Cell 136 to Cell 157: Diffusible Wuschel Inhibitor in Cell 136 [Cell 136] => Diffusible Wuschel Inhibitor in Cell 157 [Cell 157]
   rate = Dy * (Y_136 + (-1) * Y_157)
2427. Diffusion of Y from Cell 136 to Cell 159: Diffusible Wuschel Inhibitor in Cell 136 [Cell 136] => Diffusible Wuschel Inhibitor in Cell 159 [Cell 159]
   rate = Dy * (Y_136 + (-1) * Y_159)
2428. Diffusion of Y from Cell 137 to Cell 150: Diffusible Wuschel Inhibitor in Cell 137 [Cell 137] => Diffusible Wuschel Inhibitor in Cell 150 [Cell 150]
   rate = Dy * (Y_137 + (-1) * Y_150)
2429. Diffusion of Y from Cell 137 to Cell 159: Diffusible Wuschel Inhibitor in Cell 137 [Cell 137] => Diffusible Wuschel Inhibitor in Cell 159 [Cell 159]
   rate = Dy * (Y_137 + (-1) * Y_159)
2430. Diffusion of Y from Cell 137 to Cell 171: Diffusible Wuschel Inhibitor in Cell 137 [Cell 137] => Diffusible Wuschel Inhibitor in Cell 171 [Cell 171]
   rate = Dy * (Y_137 + (-1) * Y_171)
2431. Diffusion of Y from Cell 138 to Cell 139: Diffusible Wuschel Inhibitor in Cell 138 [Cell 138] => Diffusible Wuschel Inhibitor in Cell 139 [Cell 139]
   rate = Dy * (Y_138 + (-1) * Y_139)
2432. Diffusion of Y from Cell 138 to Cell 149: Diffusible Wuschel Inhibitor in Cell 138 [Cell 138] => Diffusible Wuschel Inhibitor in Cell 149 [Cell 149]
   rate = Dy * (Y_138 + (-1) * Y_149)
2433. Diffusion of Y from Cell 138 to Cell 157: Diffusible Wuschel Inhibitor in Cell 138 [Cell 138] => Diffusible Wuschel Inhibitor in Cell 157 [Cell 157]
   rate = Dy * (Y_138 + (-1) * Y_157)
2434. Diffusion of Y from Cell 138 to Cell 163: Diffusible Wuschel Inhibitor in Cell 138 [Cell 138] => Diffusible Wuschel Inhibitor in Cell 163 [Cell 163]
   rate = Dy * (Y_138 + (-1) * Y_163)
2435. Diffusion of Y from Cell 138 to Cell 170: Diffusible Wuschel Inhibitor in Cell 138 [Cell 138] => Diffusible Wuschel Inhibitor in Cell 170 [Cell 170]
   rate = Dy * (Y_138 + (-1) * Y_170)
2436. Diffusion of Y from Cell 139 to Cell 157: Diffusible Wuschel Inhibitor in Cell 139 [Cell 139] => Diffusible Wuschel Inhibitor in Cell 157 [Cell 157]
   rate = Dy * (Y_139 + (-1) * Y_157)
2437. Diffusion of Y from Cell 140 to Cell 145: Diffusible Wuschel Inhibitor in Cell 140 [Cell 140] => Diffusible Wuschel Inhibitor in Cell 145 [Cell 145]
   rate = Dy * (Y_140 + (-1) * Y_145)
2438. Diffusion of Y from Cell 140 to Cell 156: Diffusible Wuschel Inhibitor in Cell 140 [Cell 140] => Diffusible Wuschel Inhibitor in Cell 156 [Cell 156]
   rate = Dy * (Y_140 + (-1) * Y_156)
2439. Diffusion of Y from Cell 141 to Cell 153: Diffusible Wuschel Inhibitor in Cell 141 [Cell 141] => Diffusible Wuschel Inhibitor in Cell 153 [Cell 153]
   rate = Dy * (Y_141 + (-1) * Y_153)
2440. Diffusion of Y from Cell 141 to Cell 164: Diffusible Wuschel Inhibitor in Cell 141 [Cell 141] => Diffusible Wuschel Inhibitor in Cell 164 [Cell 164]
   rate = Dy * (Y_141 + (-1) * Y_164)
2441. Diffusion of Y from Cell 142 to Cell 143: Diffusible Wuschel Inhibitor in Cell 142 [Cell 142] => Diffusible Wuschel Inhibitor in Cell 143 [Cell 143]
   rate = Dy * (Y_142 + (-1) * Y_143)
2442. Diffusion of Y from Cell 142 to Cell 146: Diffusible Wuschel Inhibitor in Cell 142 [Cell 142] => Diffusible Wuschel Inhibitor in Cell 146 [Cell 146]
   rate = Dy * (Y_142 + (-1) * Y_146)
2443. Diffusion of Y from Cell 142 to Cell 151: Diffusible Wuschel Inhibitor in Cell 142 [Cell 142] => Diffusible Wuschel Inhibitor in Cell 151 [Cell 151]
   rate = Dy * (Y_142 + (-1) * Y_151)
2444. Diffusion of Y from Cell 143 to Cell 151: Diffusible Wuschel Inhibitor in Cell 143 [Cell 143] => Diffusible Wuschel Inhibitor in Cell 151 [Cell 151]
   rate = Dy * (Y_143 + (-1) * Y_151)
2445. Diffusion of Y from Cell 143 to Cell 154: Diffusible Wuschel Inhibitor in Cell 143 [Cell 143] => Diffusible Wuschel Inhibitor in Cell 154 [Cell 154]
   rate = Dy * (Y_143 + (-1) * Y_154)
2446. Diffusion of Y from Cell 144 to Cell 148: Diffusible Wuschel Inhibitor in Cell 144 [Cell 144] => Diffusible Wuschel Inhibitor in Cell 148 [Cell 148]
   rate = Dy * (Y_144 + (-1) * Y_148)
2447. Diffusion of Y from Cell 144 to Cell 149: Diffusible Wuschel Inhibitor in Cell 144 [Cell 144] => Diffusible Wuschel Inhibitor in Cell 149 [Cell 149]
   rate = Dy * (Y_144 + (-1) * Y_149)
2448. Diffusion of Y from Cell 144 to Cell 165: Diffusible Wuschel Inhibitor in Cell 144 [Cell 144] => Diffusible Wuschel Inhibitor in Cell 165 [Cell 165]
   rate = Dy * (Y_144 + (-1) * Y_165)
2449. Diffusion of Y from Cell 144 to Cell 169: Diffusible Wuschel Inhibitor in Cell 144 [Cell 144] => Diffusible Wuschel Inhibitor in Cell 169 [Cell 169]
   rate = Dy * (Y_144 + (-1) * Y_169)
2450. Diffusion of Y from Cell 145 to Cell 156: Diffusible Wuschel Inhibitor in Cell 145 [Cell 145] => Diffusible Wuschel Inhibitor in Cell 156 [Cell 156]
   rate = Dy * (Y_145 + (-1) * Y_156)
2451. Diffusion of Y from Cell 145 to Cell 160: Diffusible Wuschel Inhibitor in Cell 145 [Cell 145] => Diffusible Wuschel Inhibitor in Cell 160 [Cell 160]
   rate = Dy * (Y_145 + (-1) * Y_160)
2452. Diffusion of Y from Cell 145 to Cell 164: Diffusible Wuschel Inhibitor in Cell 145 [Cell 145] => Diffusible Wuschel Inhibitor in Cell 164 [Cell 164]
   rate = Dy * (Y_145 + (-1) * Y_164)
2453. Diffusion of Y from Cell 145 to Cell 188: Diffusible Wuschel Inhibitor in Cell 145 [Cell 145] => Diffusible Wuschel Inhibitor in Cell 188 [Cell 188]
   rate = Dy * (Y_145 + (-1) * Y_188)
2454. Diffusion of Y from Cell 146 to Cell 151: Diffusible Wuschel Inhibitor in Cell 146 [Cell 146] => Diffusible Wuschel Inhibitor in Cell 151 [Cell 151]
   rate = Dy * (Y_146 + (-1) * Y_151)
2455. Diffusion of Y from Cell 146 to Cell 156: Diffusible Wuschel Inhibitor in Cell 146 [Cell 146] => Diffusible Wuschel Inhibitor in Cell 156 [Cell 156]
   rate = Dy * (Y_146 + (-1) * Y_156)
2456. Diffusion of Y from Cell 146 to Cell 161: Diffusible Wuschel Inhibitor in Cell 146 [Cell 146] => Diffusible Wuschel Inhibitor in Cell 161 [Cell 161]
   rate = Dy * (Y_146 + (-1) * Y_161)
2457. Diffusion of Y from Cell 147 to Cell 155: Diffusible Wuschel Inhibitor in Cell 147 [Cell 147] => Diffusible Wuschel Inhibitor in Cell 155 [Cell 155]
   rate = Dy * (Y_147 + (-1) * Y_155)
2458. Diffusion of Y from Cell 147 to Cell 158: Diffusible Wuschel Inhibitor in Cell 147 [Cell 147] => Diffusible Wuschel Inhibitor in Cell 158 [Cell 158]
   rate = Dy * (Y_147 + (-1) * Y_158)
2459. Diffusion of Y from Cell 147 to Cell 167: Diffusible Wuschel Inhibitor in Cell 147 [Cell 147] => Diffusible Wuschel Inhibitor in Cell 167 [Cell 167]
   rate = Dy * (Y_147 + (-1) * Y_167)
2460. Diffusion of Y from Cell 148 to Cell 158: Diffusible Wuschel Inhibitor in Cell 148 [Cell 148] => Diffusible Wuschel Inhibitor in Cell 158 [Cell 158]
   rate = Dy * (Y_148 + (-1) * Y_158)
2461. Diffusion of Y from Cell 148 to Cell 168: Diffusible Wuschel Inhibitor in Cell 148 [Cell 148] => Diffusible Wuschel Inhibitor in Cell 168 [Cell 168]
   rate = Dy * (Y_148 + (-1) * Y_168)
2462. Diffusion of Y from Cell 148 to Cell 169: Diffusible Wuschel Inhibitor in Cell 148 [Cell 148] => Diffusible Wuschel Inhibitor in Cell 169 [Cell 169]
   rate = Dy * (Y_148 + (-1) * Y_169)
2463. Diffusion of Y from Cell 149 to Cell 163: Diffusible Wuschel Inhibitor in Cell 149 [Cell 149] => Diffusible Wuschel Inhibitor in Cell 163 [Cell 163]
   rate = Dy * (Y_149 + (-1) * Y_163)
2464. Diffusion of Y from Cell 149 to Cell 165: Diffusible Wuschel Inhibitor in Cell 149 [Cell 149] => Diffusible Wuschel Inhibitor in Cell 165 [Cell 165]
   rate = Dy * (Y_149 + (-1) * Y_165)
2465. Diffusion of Y from Cell 150 to Cell 171: Diffusible Wuschel Inhibitor in Cell 150 [Cell 150] => Diffusible Wuschel Inhibitor in Cell 171 [Cell 171]
   rate = Dy * (Y_150 + (-1) * Y_171)
2466. Diffusion of Y from Cell 151 to Cell 154: Diffusible Wuschel Inhibitor in Cell 151 [Cell 151] => Diffusible Wuschel Inhibitor in Cell 154 [Cell 154]
   rate = Dy * (Y_151 + (-1) * Y_154)
2467. Diffusion of Y from Cell 151 to Cell 161: Diffusible Wuschel Inhibitor in Cell 151 [Cell 151] => Diffusible Wuschel Inhibitor in Cell 161 [Cell 161]
   rate = Dy * (Y_151 + (-1) * Y_161)
2468. Diffusion of Y from Cell 151 to Cell 166: Diffusible Wuschel Inhibitor in Cell 151 [Cell 151] => Diffusible Wuschel Inhibitor in Cell 166 [Cell 166]
   rate = Dy * (Y_151 + (-1) * Y_166)
2469. Diffusion of Y from Cell 151 to Cell 175: Diffusible Wuschel Inhibitor in Cell 151 [Cell 151] => Diffusible Wuschel Inhibitor in Cell 175 [Cell 175]
   rate = Dy * (Y_151 + (-1) * Y_175)
2470. Diffusion of Y from Cell 152 to Cell 153: Diffusible Wuschel Inhibitor in Cell 152 [Cell 152] => Diffusible Wuschel Inhibitor in Cell 153 [Cell 153]
   rate = Dy * (Y_152 + (-1) * Y_153)
2471. Diffusion of Y from Cell 152 to Cell 172: Diffusible Wuschel Inhibitor in Cell 152 [Cell 152] => Diffusible Wuschel Inhibitor in Cell 172 [Cell 172]
   rate = Dy * (Y_152 + (-1) * Y_172)
2472. Diffusion of Y from Cell 152 to Cell 178: Diffusible Wuschel Inhibitor in Cell 152 [Cell 152] => Diffusible Wuschel Inhibitor in Cell 178 [Cell 178]
   rate = Dy * (Y_152 + (-1) * Y_178)
2473. Diffusion of Y from Cell 153 to Cell 164: Diffusible Wuschel Inhibitor in Cell 153 [Cell 153] => Diffusible Wuschel Inhibitor in Cell 164 [Cell 164]
   rate = Dy * (Y_153 + (-1) * Y_164)
2474. Diffusion of Y from Cell 153 to Cell 172: Diffusible Wuschel Inhibitor in Cell 153 [Cell 153] => Diffusible Wuschel Inhibitor in Cell 172 [Cell 172]
   rate = Dy * (Y_153 + (-1) * Y_172)
2475. Diffusion of Y from Cell 153 to Cell 176: Diffusible Wuschel Inhibitor in Cell 153 [Cell 153] => Diffusible Wuschel Inhibitor in Cell 176 [Cell 176]
   rate = Dy * (Y_153 + (-1) * Y_176)
2476. Diffusion of Y from Cell 154 to Cell 162: Diffusible Wuschel Inhibitor in Cell 154 [Cell 154] => Diffusible Wuschel Inhibitor in Cell 162 [Cell 162]
   rate = Dy * (Y_154 + (-1) * Y_162)
2477. Diffusion of Y from Cell 154 to Cell 166: Diffusible Wuschel Inhibitor in Cell 154 [Cell 154] => Diffusible Wuschel Inhibitor in Cell 166 [Cell 166]
   rate = Dy * (Y_154 + (-1) * Y_166)
2478. Diffusion of Y from Cell 155 to Cell 162: Diffusible Wuschel Inhibitor in Cell 155 [Cell 155] => Diffusible Wuschel Inhibitor in Cell 162 [Cell 162]
   rate = Dy * (Y_155 + (-1) * Y_162)
2479. Diffusion of Y from Cell 155 to Cell 167: Diffusible Wuschel Inhibitor in Cell 155 [Cell 155] => Diffusible Wuschel Inhibitor in Cell 167 [Cell 167]
   rate = Dy * (Y_155 + (-1) * Y_167)
2480. Diffusion of Y from Cell 155 to Cell 173: Diffusible Wuschel Inhibitor in Cell 155 [Cell 155] => Diffusible Wuschel Inhibitor in Cell 173 [Cell 173]
   rate = Dy * (Y_155 + (-1) * Y_173)
2481. Diffusion of Y from Cell 156 to Cell 160: Diffusible Wuschel Inhibitor in Cell 156 [Cell 156] => Diffusible Wuschel Inhibitor in Cell 160 [Cell 160]
   rate = Dy * (Y_156 + (-1) * Y_160)
2482. Diffusion of Y from Cell 156 to Cell 161: Diffusible Wuschel Inhibitor in Cell 156 [Cell 156] => Diffusible Wuschel Inhibitor in Cell 161 [Cell 161]
   rate = Dy * (Y_156 + (-1) * Y_161)
2483. Diffusion of Y from Cell 157 to Cell 159: Diffusible Wuschel Inhibitor in Cell 157 [Cell 157] => Diffusible Wuschel Inhibitor in Cell 159 [Cell 159]
   rate = Dy * (Y_157 + (-1) * Y_159)